Relationship between disulfidptosis-related pathways and ICIs
Targeting novel regulated cell death: disulfidptosis in cancer immunotherapy with immune checkpoint inhibitors. Fei Du, et al. Biomark Res. 2025;13(NA). PMC11866848, F7

Relationship between disulfidptosis-related pathways and ICIs. SLC7A11 facilitates cystine uptake, which is reduced to cysteine by NADPH. The synthesis of GSH from cysteine and intracellular glutamate not only inhibits ROS-mediated PD-L1 expression but also regulates the SSG process in the endoplasmic reticulum, influencing the calcium/NF-κB signaling pathway by modulating SERCA activity. This ultimately suppresses PD-L1 and Fas/CD95 expression. Glucose also mediates the NF-κB signaling pathway, promoting PD-L1 expression. Additionally, the Rac1P29S mutation can increase PD-L1 expression. GSH, glutathione; SLC7A11, recombinant solute carrier family 7, member 11; ROS, reactive oxygen species; Rac1, Ras-related C3 botulinum toxin substrate 1; GLUT, glucose transporter; NADPH, niacinamide adenine dinucleotide phosphate; ER, endoplasmic reticulum; SERCA, sarcoendoplasmic reticulum calcium ATPase; SSG, protein S-glutathionylation; GLS, glutaminase

Automatic matches of the figure's words to Homo sapiens gene names (unchecked): GLS, HK2, RAC1, IRF4, EGR1
